Organism: Homo sapiens

Complexes listed under this subunit:
[this subunit] x2 [PDB; PDB:7l4t, PDB:4uuq, PDB:3jw8, PDB:6bq0, PDB:7l50, PDB:7l4u, PDB:6ax1, PDB:3hju]

Subunit: MGLL